MNXR123775: reaction in the MetaNetX namespace

Reaction: aspirin-triggered resolvin D4 = H(+) + 4,5-epoxy-17R-hydroxy-docosahexaenoate + H2O
Mass and charge balanced.
Compounds:
- aspirin-triggered resolvin D4 (MNXM1369474; chebi:138616), C22H32O5, charge 0, SMILES CC/C=C\C[C@@H](O)/C=C/C=C\C/C=C\C=C\C=C\[C@@H](O)[C@@H](O)CCC(=O)O
- H(+) (MNXM1; mnx:PROTON), H, charge 1, SMILES [H+]
- 4,5-epoxy-17R-hydroxy-docosahexaenoate (MNXM37135; metacycM:CPD66-73), C22H29O4, charge -1, SMILES CC/C=C\C[C@@H](O)/C=C/C=C\C/C=C\C=C\C=C\C1OC1CCC(=O)[O-]
- H2O (WATER; mnx:WATER), H2O, charge 0, SMILES [H]O[H]
EC numbers: 3.3.2

The same reaction in each source database:
- MetaCyc RXN66-506: 4,5-epoxy-17R-hydroxy-docosahexaenoate + H2O => aspirin triggered resolvin D4
- ModelSEED rxn42842: H2O + 4,5-epoxy-17R-hydroxy-6E,8E,10Z,13Z,15E19Z-docosahexaenoate = (4S,6E,8E,10E,13E,15Z,17R,19Z)-4,5,17-trihydroxydocosa-6,8,10,13,15,19-hexaenoate
